Complex: Heterotrimeric G protein complex (GNAI1, GNB1, GNG5)
Species: Homo sapiens
Database: CORUM
Synonyms: GNAI1-GNB1-GNG5 complex; G protein alpha-beta-gamma trimer; G-protein alphai1-beta1-gamma5 complex
Functions: heterotrimeric G-protein complex; signal transduction; regulation of G protein-coupled receptor signaling pathway
Cell line: Sf9 cells
Purification: coimmunoprecipitation
Reference: PMID 25733868

Subunits (3):
- GNG5 (G protein subunit gamma 5): Guanine nucleotide-binding protein G(I)/G(S)/G(O) subunit gamma-5
- GNAI1 (G protein subunit alpha i1): Guanine nucleotide-binding protein G(i) subunit alpha-1
- GNB1 (G protein subunit beta 1): Guanine nucleotide-binding protein G(I)/G(S)/G(T) subunit beta-1
